Organism: Burkholderia cenocepacia (strain HI2424)

Sub-pathway: chorismate from D-erythrose 4-phosphate and phosphoenolpyruvate
Step 2 of 7: 3-dehydroquinate synthase, gene aroB (Bcen2424_0393), UniProt A0K3S0, EC 4.2.3.4
  7-phospho-2-dehydro-3-deoxy-D-arabino-heptonate = 3-dehydroquinate + phosphate [RHEA:21968]
  Cofactors: Co(2+), Zn(2+), NAD(+)
  Location: Cytoplasm
  Evidence for the pathway: by sequence model
Step 6 of 7: 3-phosphoshikimate 1-carboxyvinyltransferase, gene aroA (Bcen2424_1045), UniProt A0K5M1, EC 2.5.1.19
  3-phosphoshikimate + phosphoenolpyruvate => 5-O-(1-carboxyvinyl)-3-phosphoshikimate + phosphate [RHEA:21256]
  Location: Cytoplasm
  Function: Catalyzes the transfer of the enolpyruvyl moiety of phosphoenolpyruvate (PEP) to the 5-hydroxyl of shikimate-3-phosphate (S3P) to produce enolpyruvyl shikimate-3-phosphate and inorganic phosphate.
  Evidence for the pathway: by sequence model
Step 7 of 7: Chorismate synthase, gene aroC (Bcen2424_1460), UniProt A0K6T5, EC 4.2.3.5
  5-O-(1-carboxyvinyl)-3-phosphoshikimate = chorismate + phosphate [RHEA:21020]
  Cofactors: FMNH2
  Function: Catalyzes the anti-1,4-elimination of the C-3 phosphate and the C-6 proR hydrogen from 5-enolpyruvylshikimate-3-phosphate (EPSP) to yield chorismate, which is the branch point compound that serves as the starting substrate for the three terminal pathways of aromatic amino acid biosynthesis. This reaction introduces a second double bond into the aromatic ring system.
  Evidence for the pathway: by sequence model

Pathway: chorismate biosynthesis (metabolic intermediate biosynthesis) in Burkholderia cenocepacia (strain HI2424).
